ERF (Homo sapiens): relations recorded in PhosphoSitePlus

ERF has its phosphorylation controlled by MAPK1 [PMID 7588608, 10330152, 14729966, 16964243, 18212344, 18669648 and 22 more].